Pathway figure: Schematic drawing illustrating the effects of the Kir4.1 inhibition on the BDNF expression in astrocytes
Paper: Inhibition of Inwardly Rectifying Potassium (Kir) 4.1 Channels Facilitates Brain-Derived Neurotrophic Factor (BDNF) Expression in Astrocytes. Masato Kinboshi, et al. Front Mol Neurosci. 2017;10:408. PMC5768989, F7

Caption: Schematic drawing illustrating the effects of the Kir4.1 inhibition on the BDNF expression in astrocytes. Inhibition (blockade and knockdown) of Kir4.1 channels activates the Ras/Raf/MEK/ERK signaling pathway and enhances BDNF expression in astrocytes, which modulates the development of epilepsy (epileptogenesis) and other neuropsychiatric disorders (e.g., major depression).
